Pathway: phospholipid metabolism
Organism: Francisella tularensis subsp. holarctica (strain OSU18)

Class: Lipid metabolism

Member: Phosphate acyltransferase, gene plsX (FTH_1117), UniProt Q0BLP7, EC 2.3.1.274
  a fatty acyl-[ACP] + phosphate = an acyl phosphate + holo-[ACP] [RHEA:42292]
  Location: Cytoplasm
  Evidence for the pathway: by sequence model
Member: Glycerol-3-phosphate acyltransferase, gene plsY (FTH_0828), UniProt Q0BMC8, EC 2.3.1.275
  an acyl phosphate + sn-glycerol 3-phosphate = a 1-acyl-sn-glycero-3-phosphate + phosphate [RHEA:34075]
  Location: Cell inner membrane; Multi-pass membrane protein
  Function: Catalyzes the transfer of an acyl group from acyl-phosphate (acyl-PO(4)) to glycerol-3-phosphate (G3P) to form lysophosphatidic acid (LPA). This enzyme utilizes acyl-phosphate as fatty acyl donor, but not acyl-CoA or acyl-ACP.
  Evidence for the pathway: by sequence model
